Curated chemical-gene interactions, Comparative Toxicogenomics Database
Organism: Homo sapiens

Interactions in context:
- the compound inhibits the reaction [didymin results in decreased expression of and results in decreased phosphorylation of AKT1 protein] (PMID 27899290)
- the compound inhibits the reaction [didymin results in increased expression of BAX protein] (PMID 27899290)
- the compound inhibits the reaction [didymin results in decreased expression of BCL2 protein] (PMID 27899290)
- the compound inhibits the reaction [didymin results in increased activity of CASP3 protein] (PMID 27899290)
- the compound inhibits the reaction [didymin results in increased activity of CASP9 protein] (PMID 27899290)
- the compound inhibits the reaction [didymin results in decreased expression of CCNB1 protein] (PMID 27899290)
- the compound inhibits the reaction [didymin results in decreased expression of CCND1 protein] (PMID 27899290)
- the compound inhibits the reaction [didymin results in decreased expression of CDK4 protein] (PMID 27899290)
- the compound inhibits the reaction [didymin results in decreased phosphorylation of MAPK1 protein] (PMID 27899290)
- the compound inhibits the reaction [didymin results in decreased phosphorylation of MAPK3 protein] (PMID 27899290)
- the compound inhibits the reaction [didymin results in increased expression of PEBP1 protein] (PMID 27899290)

Effects on cell and tissue processes:
- the compound inhibits the reaction [didymin results in increased apoptotic process], in Hep G2 Cells (PMID 27899290)
- the compound inhibits the reaction [didymin results in decreased cell population proliferation], in Hep G2 Cells (PMID 27899290)
- the compound inhibits the reaction [didymin results in decreased wound healing, spreading of cells], in Hep G2 Cells (PMID 27899290)

Compound: locostatin (MeSH C529490)
